Translational effects of Stat1
Stat1 stimulates cap-independent mRNA translation to inhibit cell proliferation and promote survival in response to antitumor drugs. Shuo Wang, et al. Proc Natl Acad Sci U S A. 2015 Apr 28;112(17):E2149-E2155. PMC4418918, F6

Schematic model of the translational effects of Stat1. Stat1 increases p110γ and 4EBP1 expression at the transcriptional level, which contributes to stimulation of the PI3K pathway and inhibition of cap-dependent translation, respectively. Down-regulation of PDCD4 by increased PI3K signaling stimulates eIF4A activity, which in conjunction with increased levels of 4EBP1 establishes conditions that favor the cap-independent translation of mRNAs encoding for the prosurvival proteins Bcl-xl and XIAP. Stat1 also promotes the cap-independent translation of p27Kip1 mRNA, which results in the inhibition of cell proliferation. The antiproliferative effects of Stat1 may be further facilitated by the general inhibition of cap-dependent mRNA translation as a result of 4EBP1 up-regulation.

Automatic matches of the figure's words to Homo sapiens gene names (unchecked): STAT1, PIK3CG, PDK1, EIF4E, PDCD4, XIAP
